MNXR143109: Folylpolyglutamate synthetase TM

Reaction: (6S)-5,6,7,8-tetrahydrofolate (MNXM1103936) + 4 ATP (MNXM3) + 4 L-glutamate (MNXM741173) = THF-L-glutamate (MNXM1104336) + 4 ADP (MNXM40333) + 4 phosphate (MNXM9)
Not balanced or not checked.
Compounds:
- (6S)-5,6,7,8-tetrahydrofolate (MNXM1103936; chebi:57453), C19H21N7O6, charge -2, SMILES NC1=NC2=C(N[C@@H](CNC3=CC=C(C(=O)N[C@@H](CCC(=O)[O-])C(=O)[O-])C=C3)CN2)C(=O)N1
- ATP (MNXM3; chebi:30616), C10H12N5O13P3, charge -4, SMILES NC1=NC=NC2=C1N=CN2[C@@H]1O[C@H](COP(=O)([O-])OP(=O)([O-])OP(=O)([O-])[O-])[C@@H](O)[C@H]1O
- L-glutamate (MNXM741173; chebi:29985), C5H8NO4, charge -1, SMILES [NH3+][C@@H](CCC(=O)[O-])C(=O)[O-]
- THF-L-glutamate (MNXM1104336; keggC:C09332), C24H30N8O9, charge 0, SMILES NC1=NC2=C(N[C@@H](CNC3=CC=C(C(=O)N[C@@H](CCC(=O)N[C@@H](CCC(=O)O)C(=O)O)C(=O)O)C=C3)CN2)C(=O)N1
- ADP (MNXM40333; chebi:456216), C10H12N5O10P2, charge -3, SMILES NC1=NC=NC2=C1N=CN2[C@@H]1O[C@H](COP(=O)([O-])OP(=O)([O-])[O-])[C@@H](O)[C@H]1O
- phosphate (MNXM9; chebi:43474), HO4P, charge -2, SMILES [H]OP(=O)([O-])[O-]
EC numbers: 6.3.2.17 (tetrahydrofolate synthase)

The same reaction in each source database:
- BiGG FPGS_tm (Folylpolyglutamate synthetase TM): 4 ADP C10H12N5O10P2 + 4 H+ + 4 Phosphate + Tetrahydrofolyl Glu 2  C24H27N8O9 = 4 ATP C10H12N5O13P3 + 4 L-Glutamate + 5,6,7,8-Tetrahydrofolate
